SCNN1G (sodium channel, nonvoltage-gated 1, gamma)
Signalling relations curated in SPIKE. Organism: Homo sapiens.

- Interacts with: WWP2 (IP) [PMID 16713569]; COMMD1 [PMID 14645214]; NEDD4 [PMID 11359767]